S 28463
Mus musculus, Comparative Toxicogenomics Database, MeSH C099445

S 28463 results in decreased expression of protein:
- Ifng, Il13, Il4, Il5 (PMID 16361354)

Interactions in context:
- S 28463 results in decreased expression of [IL12A protein binds to IL12B protein] (PMID 16361354)
- MYD88 protein affects the susceptibility to S 28463 (PMID 16361354)
